LIPE-AS1 (Homo sapiens): relations recorded in Comparative Toxicogenomics Database

LIPE-AS1 is affected by valproic acid [PMID 26272509, 28001369].